Gluconeogenesis in Salmonella paratyphi C (strain RKS4594)

Class: Carbohydrate biosynthesis

Member: Phosphoenolpyruvate carboxykinase (ATP), gene pckA (SPC_3569), UniProt C0Q0H5, EC 4.1.1.49
  oxaloacetate + ATP = phosphoenolpyruvate + ADP + CO2 [RHEA:18617]
  Cofactors: Mn(2+)
  Location: Cytoplasm
  Function: Involved in the gluconeogenesis. Catalyzes the conversion of oxaloacetate (OAA) to phosphoenolpyruvate (PEP) through direct phosphoryl transfer between the nucleoside triphosphate and OAA.
  Evidence for the pathway: by sequence model
Member: Glucose-6-phosphate isomerase, gene pgi (SPC_4282), UniProt C0Q4C6, EC 5.3.1.9
  alpha-D-glucose 6-phosphate = beta-D-fructose 6-phosphate [RHEA:11816]
  Location: Cytoplasm
  Evidence for the pathway: by sequence model
